Trimedoxime
Gallus gallus, Comparative Toxicogenomics Database, MeSH D014289

Interactions in context:
- Trimedoxime inhibits the reaction [acephate results in decreased activity of ACHE protein] (PMID 10681099)
- Trimedoxime inhibits the reaction [Trichlorfon results in decreased activity of ACHE protein] (PMID 10681099)
